Possible Homo sapiens genes, matched automatically to the figure's text: GAPDH, TKT, PEPC, RPE, RPIA, LPA, ACY1

Caption: a Reconstructed metabolic pathways (KEGG) of S. quadricauda LWG002611. The pathways encoded by it are represented by green colour and not encoded are light grey in colour. b Reconstructed carbon fixation pathway showing the number of homologous genes found for the respective enzyme (number of the homologous gene given in the first bracket) in genome sequence of S. quadricauda LWG002611: PEP, phosphoenolpyruvate; OAA, oxaloacetate; MA, malic acid; Pyr, pyruvate; 3PGA, 3-phosphoglycerate; 1,3BPG, 1,3-bisphosphoglycerate; G3P, glyceraldehyde 3-phosphate; FBP, fructose 1,6-bisphosphatase; F6P, Fructose 6-phosphate; ERU4P, Erythrose 4-phosphate; SDP, Sedoheptulose-1,7-bisphosphatase; S7P, sedoheptulose 7-phosphate; R5P, ribose 5-phosphate; Ru5P, ribulose 5-phosphate; RuBP, ribulose-1,5-bisphosphate; enzymes (in red): PEPC, phosphoenolpyruvate carboxylase [EC:4.1.1.31]; MDH, malate dehydrogenase [EC:1.1.1.82]; PEPCK, Phosphoenolpyruvate carboxykinase [EC:4.1.1.49]; PPDK, pyruvate, orthophosphate dikinase [EC:2.7.9.1]; AST, aspartate aminotransferase [EC:2.6.1.1]; ALT, alanine transaminase [EC:2.6.1.2]; PGK, phosphoglycerate kinase [EC:2.7.2.3]; GAPDH, glyceraldehyde 3-phosphate dehydrogenase [EC:1.2.1.12]; ALDO, fructose-bisphosphate aldolase, class I [EC:4.1.2.13]; FBP, fructose-1,6-bisphosphatase I [EC:3.1.3.11]; TKT, transketolase [EC:2.2.1.1]; SEBP, sedoheptulose-1,7-bisphosphatase [EC: 3.1.3.37], RpiA, ribose 5-phosphate isomerase A [EC:5.3.1.6]; PRK, phosphoribulokinase [EC:2.7.1.19]; TPI, triosephosphate isomerase [EC:5.3.1.1]; Xfp, xylulose-5-phosphate [EC:4.1.2.9]; RPE, ribulose-phosphate 3-epimerase [EC:5.1.3.1]; CA, carbonic anhydrase [EC 4.2.1.1]; dn, de novo; ref, reference guided. c Reconstructed fatty acids and triacylglycerols (TAG) biosynthesis pathway showing the homologous gene found for the respective enzyme (number of the homologous gene given in the first bracket) in genome sequence of S. quadricauda LWG002611: FFA, free fatty acid; LPA, lysophosphatidic acid; PA, phosphatidic acid; DAG, diacylglycerol; TAG, triacylglycerol; ACP, acyl carrier protein; CoA, coenzyme A; enzymes (in red): PDH, pyruvate dehydrogenase complex [EC 1.2.4.1]; ACC, acetyl-CoA carboxylase [EC 6.4.1.2]; MAT, malonyl-CoA:ACP transacylase [EC 2.3.1.39]; KAS, β-ketoacyl-ACP synthase [EC 2.3.1.41]; KAR, β-ketoacyl-ACP reductase [EC 1.1.1.100]; HD, 3-hydroxyacyl-ACP dehydratase [EC 4.2.1.59]; ENR, enoyl-ACP reductase [EC 1.3.1.9]; FAT, fatty acyl-ACP thioesterase [EC 3.1.2.14]; G3PDH, gycerol-3-phosphate dehydrogenase [EC 1.1.1.8]; GPAT, glycerol-3-phosphate acyltransferase [EC 2.3.1.15]; LPAAT, lyso-phosphatidic acid acyltransferase [EC 2.3.1.51]; DAGK Diacylglycerol kinase [2.7.1.107]; PAP, Phosphatidic acid phosphatase [EC 3.1.3.4]; PDAT, phospholipid:diacylglycerol acyltransferase [EC 2.3.1.158]; DGAT, diacylglycerol acyltransferase [EC 2.3.1.20]; dn, de novo; ref, reference guided
Paper: Draft genome sequence and detailed characterization of biofuel production by oleaginous microalga Scenedesmus quadricauda LWG002611. Chitralekha Nag Dasgupta, et al. Biotechnol Biofuels. 2018;11:308. PMC6225629, Fig. 4
Pathway figure: Reconstructed metabolic pathways (KEGG) of S
